Caption: G protein-dependent signaling pathways activated by VPAC receptors. VPAC receptors are preferentially coupled to Gαs leading to activation of adenylate cyclase (AC) and subsequent cAMP production and activation of protein kinase A (PKA). VPAC receptors are able to activate phospholipase C (PLC) pathway after coupling to Gαi, Gαq, or Gα16 and stimulate calcium levels and protein kinase C (PKC). Gαi-dependent activation of PLC by VPAC2 relies on the availability of free Gβγ and on Ca2+ entry through receptor-operated Ca2+ channels while Gαi-dependent activation of PLC by VPAC1 is not affected by chelating of extracellular calcium.
Paper: Mechanisms involved in VPAC receptors activation and regulation: lessons from pharmacological and mutagenesis studies. Ingrid Langer. Front Endocrinol (Lausanne). 2012;3:129. PMC3483716, F1
Pathway figure: G protein-dependent signaling pathways activated by VPAC receptors
